# ATP4A
Organism: Homo sapiens
Protein name: Potassium-transporting ATPase alpha chain 1

Ligands in cell-cell communication lists:
- Omeprazole: listed by MetaLinksDB; metabolite inhibition; score 994; metabolite activation
- Ouabain: listed by MetaLinksDB; metabolite inhibition; score 937
- Sodium: listed by MetaLinksDB; metabolite activation; score 823